Organism: Schizosaccharomyces pombe 972h-

Components:
1. him1 (Hsk1-interacting molecule 1, UniProt O59836)
2. hsk1 (Cell cycle serine/threonine-protein kinase hsk1, UniProt P50582)

EC: 2.7.11.1
Rhea reactions: RHEA:17989, RHEA:46608
Evidence: physical interaction evidence used in manual assertion (ECO:0000353); intact:EBI-61271451
References: PMID 10409743, PMID 21095590

Complex: DBF4-dependent hsk1 kinase complex
Complex Portal accession: CPX-26438
Also called: hsk1-him1 protein kinase complex

Serine/threonine-protein kinase essential for the initiation of DNA replication during the S phase of mitosis. Associates with replication origins where it phosphorylates components of the prereplicative complex including the MCM helicase (CPX-2945). Phosphorylates the Rad9 component of the checkpoint clamp complex component (CPX-26422) in response to replication-induced DNA damage. Phosphorylation of Rad9 disrupts its interaction with replication protein A (RPA) and is dependent on checkpoint clamp complex chromatin loading

Gene Ontology: ATP binding (GO:0005524); Dbf4-dependent protein kinase complex (GO:0031431); protein serine/threonine kinase activity (GO:0004674); mitotic DNA replication checkpoint signaling (GO:0033314); mitotic intra-S DNA damage checkpoint signaling (GO:0031573); nucleus (GO:0005634)